hydroperoxy fatty acid reductase
EC 1.11.1.22
Class: Oxidoreductases > Acting on a peroxide as acceptor > Peroxidases
Systematic name: NADPH:hydroperoxy fatty acid oxidoreductase
Also called: slr1171 (gene name); slr1992 (gene name); hydroperoxy fatty acid:NADPH oxidoreductase

## Reaction
- a hydroperoxy fatty acid + NADPH + H+ = a hydroxy fatty acid + NADP+ + H2O

## Substrates
- hydroperoxy fatty acid; NADPH; H+

## Products
- hydroxy fatty acid; NADP+; H2O

## Comment
- The enzyme, characterized from the cyanobacterium Synechocystis PCC 6803, can reduce unsaturated fatty acid hydroperoxides and alkyl hydroperoxides. The enzyme, which utilizes NADPH generated by the photosynthetic electron transfer system, protects the cells from lipid peroxidation.

## Orthologs
- hydroperoxy fatty acid reductase (gpx, K20207)

## History
- EC 1.11.1.22 created 2013

## References
- Gaber A et al. NADPH-dependent glutathione peroxidase-like proteins (Gpx-1, Gpx-2) reduce unsaturated fatty acid hydroperoxides in Synechocystis PCC 6803. FEBS Lett 499:32-6 (2001) PMID:11418106
- Gaber A et al. Induction and functional analysis of two reduced nicotinamide adenine dinucleotide phosphate-dependent glutathione peroxidase-like proteins in Synechocystis PCC 6803 during the progression of oxidative stress. Plant Physiol 136:2855-61 (2004) PMID:15347790
